Organism: Homo sapiens
Source: Surfaceome, functional category of intercellular communication
Parent category: receptor

Members (15):
1. TAS2R1, TAS2R10, TAS2R14, TAS2R16, TAS2R19, TAS2R20, TAS2R3, TAS2R30, TAS2R38, TAS2R39, TAS2R4, TAS2R46, TAS2R7, TAS2R8, TAS2R9

Category: tas2r